Carbamoyl phosphate degradation in Staphylococcus haemolyticus (strain JCSC1435)

Class: Metabolic intermediate metabolism

Sub-pathway: CO(2) and NH(3) from carbamoyl phosphate
Step 1 of 1: Carbamate kinase, gene arcC (SH0259), UniProt Q4L9V7, EC 2.7.2.2
  hydrogencarbonate + NH4(+) + ATP = carbamoyl phosphate + ADP + H2O + H(+) [RHEA:10152]
  Location: Cytoplasm
